SynGO synapse annotation of Rab5c
GO-CAM causal activity model. Organism: Rattus norvegicus.
Rationale: Rab5C was identified on highly purified synaptic vesicles using mass spectrometry in two separate studies (Pavlos et al., 2010; Takamori et al., 2006).. Experimental description: Legend to Table 1 "Complete survey of the rat SV Rabome"
Gene products: Rab5c

Annotated activities:
1. activity of Rab5c [cell fractionation, mass spectrometry: PMID 20926670]
   occurs in: synaptic vesicle membrane (part of cerebral hemisphere) [PMID 20926670]